Organism: Triticum aestivum (Wheat)

Sub-pathway: L-cysteine from L-serine
Step 2 of 2: Cysteine synthase, gene CYS1, UniProt P38076, EC 2.5.1.47
  O-acetyl-L-serine + hydrogen sulfide = L-cysteine + acetate [RHEA:14829]
  Cofactors: pyridoxal 5'-phosphate
  Location: Cytoplasm

Pathway: L-cysteine biosynthesis (amino-acid biosynthesis) in Triticum aestivum (Wheat).
